PltL-Cl-pyrrole-2-carboxylate (cpd36447) in ModelSEED biochemistry

formula C19H28ClN4O9PR2S, charge 0; SMILES *[NH2+][C@@H](COP(=O)([O-])OCC(C)(C)[C@@H](O)C(=O)NCCC(=O)NCCSC(=O)c1ccc(Cl)[nH]1)C(*)=O

Synonyms: O-[S-(5-chloropyrrole-2-carbonyl)pantetheine-4'-phosphoryl]-L-serine(1-) residue; O-[S-(5-chloropyrrole-2-carbonyl)pantetheine-4'-phosphoryl]serine residue; a 5-chloro-1H-pyrrole-2-carbonyl-[PltL prolyl-carrier protein]

MetaCyc PltL-Cl-pyrrole-2-carboxylate; ChEBI 140221

Formed in:
- O2 + H+ + Cl- + FADH2 + PltL-pyrrole-2-carboxylate <=> 2 H2O + FAD + PltL-Cl-pyrrole-2-carboxylate (rxn44434)
Consumed in:
- O2 + H+ + Cl- + FADH2 + PltL-Cl-pyrrole-2-carboxylate <=> 2 H2O + FAD + PltL-Cl2-pyrrole-2-carboxylate (rxn45756)